Relations of Homo sapiens NAMA in Comparative Toxicogenomics Database, through Pathway Commons

NAMA is affected by S-(1,2-dichlorovinyl)-L-cysteine [PMID 35811015]; lipopolysaccharide [PMID 35811015].